Reactions and enzymes of one metabolic pathway
1. phytyl diphosphate + 2-carboxy-1,4-naphthoquinone = demethylphylloquinone + diphosphate + CO2
   enzyme: 2-carboxy-1,4-naphthoquinone phytyltransferase (EC 2.5.1.130) [Arabidopsis thaliana ABC4]
   note: natural substrates
   ids: MetaCyc RXN-7568; BRENDA BR51528
2. S-adenosyl-L-methionine + demethylphylloquinol = S-adenosyl-L-homocysteine + phylloquinol
   enzyme: demethylphylloquinol methyltransferase (EC 2.1.1.329) [Arabidopsis thaliana MENG]
   note: natural substrates
   ids: MetaCyc RXN-7569; BRENDA BR51848
3. 1,4-dihydroxy-2-naphthoate + oxidized electron carrier = 2-carboxy-1,4-naphthoquinone + reduced two electron carrier
   enzyme: no enzyme assigned
   note: natural substrates, generic
   ids: MetaCyc RXN-17066
4. demethylphylloquinone + NADPH + H+ = demethylphylloquinol + NADP+
   enzyme: demethylphylloquinone reductase (EC 1.6.5.12) [Arabidopsis thaliana NDC1]
   note: natural substrates
   ids: MetaCyc RXN-17007; BRENDA BR51489
Gene names in square brackets are Swiss-Prot proteins with that EC number.

Pathway: phylloquinol biosynthesis (MetaCyc pathway; reactions matched in BKMS-react)